PA4595 regulon
Pseudomonas aeruginosa PAO1, Abasy Atlas

Regulator gene: ABC transporter ATP-binding protein

Repressed targets (17):
- exsD (PA1714), ExsD protein: strong evidence
- exsE (PA1711), ExsE protein: strong evidence
- exsB (PA1712), exoenzyme S synthesis protein B: strong evidence
- exsC (PA1710), exoenzyme S synthesis protein C: strong evidence
- exsA (PA1713), transcriptional regulator ExsA: strong evidence
- exoS (PA3841), exoenzyme S: strong evidence
- pscJ (PA1723), type III export protein PscJ: strong evidence
- pscH (PA1721), type III export protein PscH: strong evidence
- pscI (PA1722), type III export protein PscI: strong evidence
- pscL (PA1725), type III secretion system protein: strong evidence
- pscB (PA1715), type III export apparatus protein: strong evidence
- pscC (PA1716), type III secretion outer membrane protein PscC: strong evidence
- exoY (PA2191), adenylate cyclase: strong evidence
- pscF (PA1719), type III export protein PscF: strong evidence
- pscG (PA1720), type III export protein PscG: strong evidence
- pscD (PA1717), type III export protein PscD: strong evidence
- pscE (PA1718), type III export protein PscE: strong evidence
